MNXR106291: Mitochondrial Carrier (MC)

Reaction: PMF [side 1] + L-histidine [side 1] + L-citrulline [side 2] = PMF [side 2] + L-histidine [side 2] + L-citrulline [side 1]
Mass and charge balanced. Transport between compartments.
Compounds:
- PMF (MNXM01; mnx:PMF), H, charge 1, SMILES [H+]
- L-histidine (MNXM1107769; chebi:57595), C6H9N3O2, charge 0, SMILES [NH3+][C@@H](CC1=CNC=N1)C(=O)[O-]
- L-citrulline (MNXM732471; chebi:57743), C6H13N3O3, charge 0, SMILES NC(=O)NCCC[C@H]([NH3+])C(=O)[O-]
EC numbers: 2.A.29.19.1

The same reaction in each source database:
- BiGG r2413 (Mitochondrial Carrier (MC)): L-Citrulline [cytosol] + H+ [mitochondrion] + L-Histidine [mitochondrion] = H+ [cytosol] + L-Histidine [cytosol] + L-Citrulline [mitochondrion]
